MNXR168723: reaction in the MetaNetX namespace

Reaction: N-(hexadecanoyl)-sphing-4-enine-1-phosphate (MNXM736516) [side 1] = N-(hexadecanoyl)-sphing-4-enine-1-phosphate (MNXM736516) [side 2]
Mass and charge balanced. Transport between compartments.

The same reaction in each source database:
- Rhea 45680: N-(hexadecanoyl)-sphing-4-enine-1-phosphate(in) = N-(hexadecanoyl)-sphing-4-enine-1-phosphate(out)
